Regulated entity: RASSF9
Type: protein
Organism: Homo sapiens
Identifier: O75901
Protein name: Ras association domain-containing protein 9

Curated causal relations that act on it:
MAP3K7 (Mitogen-activated protein kinase kinase kinase 7) up-regulates the activity of RASSF9 by phosphorylation at Ser284 (RILIDKLsAEIEKEV).
  Evidence (PMID 33717835; Homo sapiens): As expected, increased expression of TAK1 induced by LV-TAK1 stimulated p-RASSF9, whereas p-MEK and p-ERK were reduced. We further identified RASSF9 as a downstream target of TAK1 which phosphorylates RASSF9 at S284.